MNXR162788: Formation of Stearoyl Ethanolamide

Reaction: Phosphatidic acid (homo sapiens) + N-octadecanoyl ethanolamine = 1-octadecanoyl-sn-glycero-3-phosphoethanolamine + H2O
Not balanced or not checked.
Compounds:
- Phosphatidic acid (homo sapiens) (MNXM1107824; biggM:pa_hs), C5H5O8P*2, charge -2, SMILES [*]C(=O)OCC(COP(=O)([O-])[O-])OC([*])=O
- N-octadecanoyl ethanolamine (MNXM82718; chebi:85299), C20H41NO2, charge 0, SMILES CCCCCCCCCCCCCCCCCC(=O)NCCO
- 1-octadecanoyl-sn-glycero-3-phosphoethanolamine (MNXM722840; chebi:75036), C23H48NO7P, charge 0, SMILES CCCCCCCCCCCCCCCCCC(=O)OC[C@@H](O)COP(=O)([O-])OCC[NH3+]
- H2O (WATER; mnx:WATER), H2O, charge 0, SMILES [H]O[H]

The same reaction in each source database:
- BiGG STEETH (Formation of Stearoyl Ethanolamide): Phosphatidic acid (homo sapiens) + Stearoyl Ethanolamide = H2O H2O + 1-Stearoylglycerophosphoethanolamine
